Organism: Salmonella choleraesuis (strain SC-B67)

Sub-pathway: chorismate from D-erythrose 4-phosphate and phosphoenolpyruvate
Step 2 of 7: 3-dehydroquinate synthase, gene aroB (SCH_3418), UniProt Q57IY8, EC 4.2.3.4
  7-phospho-2-dehydro-3-deoxy-D-arabino-heptonate = 3-dehydroquinate + phosphate [RHEA:21968]
  Cofactors: Co(2+), Zn(2+), NAD(+)
  Location: Cytoplasm
  Evidence for the pathway: by sequence model
Step 3 of 7: 3-dehydroquinate dehydratase, gene aroD (SCH_1377), UniProt Q57PS8, EC 4.2.1.10
  3-dehydroquinate = 3-dehydroshikimate + H2O [RHEA:21096]
  Evidence for the pathway: by sequence model
Step 4 of 7: Shikimate dehydrogenase (NADP(+)), gene aroE (SCH_3337), UniProt Q57J69, EC 1.1.1.25
  shikimate + NADP(+) = 3-dehydroshikimate + NADPH + H(+) [RHEA:17737]
  Function: Involved in the biosynthesis of the chorismate, which leads to the biosynthesis of aromatic amino acids. Catalyzes the reversible NADPH linked reduction of 3-dehydroshikimate (DHSA) to yield shikimate (SA).
  Evidence for the pathway: by sequence model
Step 4 of 7: Quinate/shikimate dehydrogenase, gene ydiB (SCH_1378), UniProt Q57PS7, EC 1.1.1.282
  L-quinate + NAD(+) = 3-dehydroquinate + NADH + H(+) [RHEA:22364]
  L-quinate + NADP(+) = 3-dehydroquinate + NADPH + H(+) [RHEA:18425]
  shikimate + NADP(+) = 3-dehydroshikimate + NADPH + H(+) [RHEA:17737]
  shikimate + NAD(+) = 3-dehydroshikimate + NADH + H(+) [RHEA:17741]
  Evidence for the pathway: by sequence model
Step 5 of 7: Shikimate kinase 1, gene aroK (SCH_3419), UniProt Q57IY7, EC 2.7.1.71
  shikimate + ATP = 3-phosphoshikimate + ADP + H(+) [RHEA:13121]
  Cofactors: Mg(2+)
  Location: Cytoplasm
  Evidence for the pathway: by sequence model
Step 5 of 7: Shikimate kinase 2, gene aroL (SCH_0429), UniProt Q57SH6, EC 2.7.1.71
  shikimate + ATP = 3-phosphoshikimate + ADP + H(+) [RHEA:13121]
  Cofactors: Mg(2+)
  Location: Cytoplasm
  Evidence for the pathway: by sequence model
Step 6 of 7: 3-phosphoshikimate 1-carboxyvinyltransferase, gene aroA (SCH_0932), UniProt Q57R23, EC 2.5.1.19
  3-phosphoshikimate + phosphoenolpyruvate => 5-O-(1-carboxyvinyl)-3-phosphoshikimate + phosphate [RHEA:21256]
  Location: Cytoplasm
  Evidence for the pathway: by sequence model
Step 7 of 7: Chorismate synthase, gene aroC (SCH_2386), UniProt Q57LX0, EC 4.2.3.5
  5-O-(1-carboxyvinyl)-3-phosphoshikimate = chorismate + phosphate [RHEA:21020]
  Cofactors: FMNH2
  Function: Catalyzes the anti-1,4-elimination of the C-3 phosphate and the C-6 proR hydrogen from 5-enolpyruvylshikimate-3-phosphate (EPSP) to yield chorismate, which is the branch point compound that serves as the starting substrate for the three terminal pathways of aromatic amino acid biosynthesis. This reaction introduces a second double bond into the aromatic ring system.
  Evidence for the pathway: by sequence model

Pathway: chorismate biosynthesis (metabolic intermediate biosynthesis) in Salmonella choleraesuis (strain SC-B67).
